Reaction catalysed:
- Hydrolysis of cellobiose from the reducing end of xyloglucans consisting of a beta-(1->4)-linked glucan carrying alpha-D-xylosyl groups on O-6 of the glucose residues. To be a substrate, the first residue must be unsubstituted, the second residue may bear a xylosyl group, whether further glycosylated or not, and the third residue, which becomes the new terminus by the action of the enzyme, is preferably xylosylated, but this xylose residue must not be further substituted

Swiss-Prot proteins (3 in 3 organisms):
- Aspergillus fischeri (strain ATCC 1020 / DSM 3700 / CBS 544.65 / FGSC A1164 / JCM 1740 / NRRL 181 / WB 181) (Neosartorya fischeri): xgcA (A1DAU0)
- Aspergillus nidulans (strain FGSC A4 / ATCC 38163 / CBS 112.46 / NRRL 194 / M139) (Emericella nidulans): xgcA (Q5BD38)
- Geotrichum sp. (strain M128): Q8J0D2

This is EC 3.2.1.150, oligoxyloglucan reducing-end-specific cellobiohydrolase.
Class: Hydrolases (EC 3.-.-.-) > Glycosylases (EC 3.2.-.-) > Glycosidases, i.e. enzymes hydrolyzing O- and S-glycosyl compounds (EC 3.2.1.-)
Comments:
- The enzyme is found in the fungus Geotrichum sp. M128.
- The substrate is a hemicellulose found in plant cell walls.
